Sbk1 (MGI:MGI:2135937)
GO-CAM causal activity model. Organism: Mus musculus.

Annotated activities:
- Sbk1 has protein serine/threonine kinase activity [PMID 11322885]
Other statements:
- Sbk1 has no recorded location [GO_REF:0000015]